# BPC2 regulon

Organism: Arabidopsis thaliana
Source: AGRIS AtRegNet

Activated targets (1):
- STK (AT4G09960), K-box region and MADS-box transcription factor family protein: direct, Kooiker et al. 2005, PMID 15722463

Regulator gene: AT1G14685, basic pentacysteine 2
